Recon 2: Bile acid synthesis
Organism: Homo sapiens
128 reactions and 44 genes.

- O2 + H+ + NADPH + cholesterol -> H2O + NADP+ + 25-hydroxycholesterol in the endoplasmic reticulum. cholesterol 25-hydroxylase, encoded by CH25H.
- O2 + H+ + NADPH + 25-hydroxycholesterol -> H2O + NADP+ + 7alpha,25-dihydroxycholesterol in the endoplasmic reticulum. oxysterol 7alpha-hydroxylase (EC 1.14.13.100), encoded by CYP7B1. NJ - added, substrates by analogy to other xol hydroxylase reactions (NADH in general can be used in place of NADPH)
- NADP+ + 25-hydroxycholesterol <-> H+ + NADPH + 7alpha-hydroxycholest-4-en-3-one in the endoplasmic reticulum. Cholest-5-ene-3beta,7alpha-diol:NAD+ 3-oxidoreductase Bile acid biosynthesis EC:1.1.1.181, encoded by HSD3B7. PMID 12679481.
- O2 + H+ + NADPH + 7alpha-hydroxycholest-4-en-3-one -> H2O + NADP+ + 7alpha,12alpha-Dihydroxycholest-4-en-3-one in the endoplasmic reticulum. sterol 12-alpha-hydroxylase (EC 1.14.13.95), encoded by CYP8B1. NJ - added, substrates by analogy to other xol hydroxylase reactions (NADH and NADPH can both be used)
- H2O [endoplasmic reticulum] + ATP [endoplasmic reticulum] + 7alpha,12alpha-Dihydroxycholest-4-en-3-one [endoplasmic reticulum] -> 7alpha,12alpha-Dihydroxycholest-4-en-3-one [cytosol] + ADP [endoplasmic reticulum] + H+ [endoplasmic reticulum] + phosphate [endoplasmic reticulum]. Active transport, no gene assigned. PMID 12543708.
- H+ + NADPH + 7alpha,12alpha-Dihydroxycholest-4-en-3-one -> NADP+ + 7alpha,12alpha-dihydroxy-5beta-cholestan-3-one in the cytosol. aldo-keto reductase family 1, member D1 (delta 4-3-ketosteroid-5-beta-reductase) (EC 1.3.99.6), encoded by AKR1D1. refs: uniprot, KEGG DW Russell bile acid synthesis review paper (see human recon journal citations) NJ
- H+ + NADH + 7alpha,12alpha-dihydroxy-5beta-cholestan-3-one -> NAD+ + 5beta-cholestane-3alpha,7alpha,12alpha-triol in the cytosol. aldo-keto reductase family 1, member C4 (chlordecone reductase; 3-alpha hydroxysteroid dehydrogenase, type I; dihydrodiol dehydrogenase 4) (EC 1.1.1.50), encoded by AKR1C4.
- O2 + H+ + NADPH + 5beta-cholestane-3alpha,7alpha,12alpha-triol <-> H2O + NADP+ + 5beta-cholestane-3alpha,7alpha,12alpha,26-tetrol in the cytosol. 5beta-Cholestane-3alpha,7alpha,12alpha-triol,NADPH:oxygen oxidoreductase (26-hydroxylating) Bile acid biosynthesis EC:1.14.13.15, encoded by CYP27A1. PMID 1591235, 271969, 4026854, 7077149. IT - HepatoNet mapping of HC01455 to dhochoylcoa was wrong, xoltetrol is correct mapping. Therefore, r0742 is identical to P45027A11m and r0741 is cytosol version of P45027A11m
- NAD+ + 5beta-cholestane-3alpha,7alpha,12alpha,26-tetrol <-> H+ + NADH + 3alpha,7alpha,12alpha-trihydroxy-5beta-cholestan-27-al in the cytosol. RE2625, no gene assigned. PMID 9660774.
- H2O + NADP+ + 3alpha,7alpha,12alpha-trihydroxy-5beta-cholestan-27-al <-> 2 H+ + NADPH + 3alpha,7alpha,12alpha-Trihydroxy-5beta-cholestanoate in the cytosol. RE2626, no gene assigned. PMID 9210654, 9660774.
- 2 H+ + NADH + 3alpha,7alpha,12alpha-Trihydroxy-5beta-cholestanoate <-> H2O + NAD+ + 3alpha,7alpha,12alpha-trihydroxy-5beta-cholestan-27-al in the cytosol. RE3346 (EC 1.2.1.3), encoded by (ALDH9A1) or (ALDH3A1). PMID 1591235.
- 5beta-cholestane-3alpha,7alpha,12alpha,27,27-pentaol <-> H2O + 3alpha,7alpha,12alpha-trihydroxy-5beta-cholestan-27-al in the cytosol. RE3252, no gene assigned. PMID 9210654, 9660774.
- O2 + H+ + NADPH + 5beta-cholestane-3alpha,7alpha,12alpha,26-tetrol -> H2O + NADP+ + 5beta-cholestane-3alpha,7alpha,12alpha,27,27-pentaol in the cytosol. RE3251, no gene assigned. PMID 9210654, 9660774.
- NADP+ + 5beta-cholestane-3alpha,7alpha,12alpha-triol <-> H+ + NADPH + 7alpha,12alpha-dihydroxy-5beta-cholestan-3-one in the cytosol. 3alpha,7alpha,12alpha-Trihydroxy-5beta-cholestane:NADP+ oxidoreductase (B-specific); 3alpha,7alpha,12alpha-Trihydroxy-5beta-cholestane:NADP+ oxidoreductase Bile acid biosynthesis EC:1.1.1.50, encoded by AKR1C4. PMID 1591235, 3459552.
- O2 + H+ + NADPH + 5beta-cholestane-3alpha,7alpha,12alpha-triol -> H2O + NADP+ + 5beta-cholestane-3alpha,7alpha,12alpha,25-tetrol in the cytosol. RE1806 (EC 1.14.13.67), no gene assigned. PMID 10706592, 11454857, 9931427.
- O2 + H+ + NADPH + 5beta-cholestane-3alpha,7alpha,12alpha,25-tetrol -> H2O + NADP+ + 5beta-cholestane-3alpha,7alpha,12alpha,23,25-pentol in the cytosol. RE1809 (EC 1.14.13.67), no gene assigned. PMID 10706592, 11454857, 9931427.
- O2 + H+ + NADPH + 5beta-cholestane-3alpha,7alpha,12alpha,25-tetrol -> H2O + NADP+ + 5beta-cholestane-3alpha,7alpha,12alpha,24R,25-pentol in the cytosol. RE1811 (EC 1.14.13.67), no gene assigned. PMID 10706592, 11454857, 9931427.
- O2 + H+ + NADPH + 5beta-cholestane-3alpha,7alpha,12alpha,25-tetrol -> H2O + NADP+ + 5beta-cholestane-3alpha,7alpha,12alpha,25,27-pentol in the cytosol. RE1812 (EC 1.14.13.67), no gene assigned. PMID 10706592, 11454857, 9931427.
- O2 + H+ + NADH + 7alpha-hydroxycholest-4-en-3-one -> H2O + NAD+ + 7alpha,12alpha-Dihydroxycholest-4-en-3-one in the endoplasmic reticulum. sterol 12-alpha-hydroxylase (nadh), encoded by CYP8B1. NJ - added, substrates by analogy to other xol hydroxylase reactions (NADH and NADPH can both be used)
- NAD+ + 20-hydroxycholesterol <-> H+ + NADH + 7alpha-hydroxycholest-4-en-3-one in the endoplasmic reticulum. RE1796 (EC 5.3.3.1), encoded by (HSD3B1) or (HSD3B2). PMID 10599696, 11067870, 11454857, 1401999.
- NAD+ + 26-hydroxycholesterol <-> H+ + NADH + 7alpha-hydroxycholest-4-en-3-one in the endoplasmic reticulum. RE2814, no gene assigned.
- H+ + NADPH + O2 + 5beta-cholestane-3alpha,7alpha,12alpha-triol -> H2O + NADP+ + 5beta-cholestane-3alpha,7alpha,12alpha,26-tetrol in the mitochondrion. 5-beta-cholestane-3-alpha,7-alpha,12-alpha-triol 27-hydroxylase (EC 1.14.13.15), encoded by CYP27A1. from uniprot NJ
- NADP+ + 5beta-cholestane-3alpha,7alpha,12alpha,26-tetrol -> H+ + NADPH + 3alpha,7alpha,12alpha-trihydroxy-5beta-cholestan-26-al in the mitochondrion. 5-beta-cholestane-3-alpha,7-alpha,12-alpha-triol 27-hydroxylase (EC 1.14.13.15), encoded by CYP27A1. from uniprot Russell - bile acid biosynthesis review paper in human recon citation db NJ
- NADPH + O2 + 3alpha,7alpha,12alpha-trihydroxy-5beta-cholestan-26-al -> H2O + NADP+ + 3alpha,7alpha,12alpha-Trihydroxy-5beta-cholestanoate in the mitochondrion. 5-beta-cholestane-3-alpha,7-alpha,12-alpha-triol 27-hydroxylase (EC 1.14.13.15), encoded by CYP27A1. from uniprot NJ
- H2O + NADP+ + 3alpha,7alpha,12alpha-trihydroxy-5beta-cholestan-27-al <-> 2 H+ + NADPH + 3alpha,7alpha,12alpha-Trihydroxy-5beta-cholestanoate in the mitochondrion. RE2626, encoded by CYP27A1. PMID 9210654, 9660774.
- 2 H+ + NADH + 3alpha,7alpha,12alpha-Trihydroxy-5beta-cholestanoate -> H2O + NAD+ + 3alpha,7alpha,12alpha-trihydroxy-5beta-cholestan-27-al in the mitochondrion. RE3346 (EC 1.2.1.3), encoded by (ALDH2) or (ALDH1B1) or (ALDH7A1). PMID 1591235.
- NAD+ + 5beta-cholestane-3alpha,7alpha,12alpha,26-tetrol <-> H+ + NADH + 3alpha,7alpha,12alpha-trihydroxy-5beta-cholestan-27-al in the mitochondrion. RE2625, encoded by CYP27A1. PMID 9660774.
- H+ + NADPH + O2 + 5beta-cholestane-3alpha,7alpha,12alpha,26-tetrol -> H2O + NADP+ + 5beta-cholestane-3alpha,7alpha,12alpha,27,27-pentaol in the mitochondrion. RE3251, encoded by CYP27A1. PMID 9210654, 9660774.
- H+ + NADPH + O2 + 5beta-cholestane-3alpha,7alpha-diol -> H2O + NADP+ + 5beta-cholestane-3alpha,7alpha,26-triol in the mitochondrion. 5-beta-cytochrome P450, family 27, subfamily A, polypeptide 1 (EC 1.14.13.15), encoded by CYP27A1. from uniprot NJ
- H+ + NADPH + O2 + 5beta-cholestane-3alpha,7alpha,26-triol -> 2 H2O + NADP+ + 3alpha,7alpha-dihydroxy-5beta-cholestan-26-al in the mitochondrion. 5-beta-cytochrome P450, family 27, subfamily A, polypeptide 1 (EC 1.14.13.15), encoded by CYP27A1. from uniprot NJ
- NADPH + O2 + 3alpha,7alpha-dihydroxy-5beta-cholestan-26-al -> H2O + NADP+ + 3alpha,7alpha-Dihydroxy-5beta-cholestanate in the mitochondrion. Cytochrome P450 27 (EC 1.14.13.15), encoded by CYP27A1. from uniprot NJ
- H2O + NADP+ + 3alpha,7alpha-dihydroxy-5beta-cholestan-26-al <-> 2 H+ + NADPH + 3alpha,7alpha-Dihydroxy-5beta-cholestanate in the mitochondrion. RE1807, encoded by CYP27A1. PMID 9660774.
- NAD+ + 5beta-cholestane-3alpha,7alpha,26-triol <-> H+ + NADH + 3alpha,7alpha-dihydroxy-5beta-cholestan-26-al in the mitochondrion. RE1804, encoded by CYP27A1. PMID 9660774.
- H+ + NADPH + O2 + cholesterol -> H2O + NADP+ + 26-hydroxycholesterol in the mitochondrion. Cytochrome P450 27 (EC 1.14.13.15), encoded by CYP27A1.
- NADP+ + 26-hydroxycholesterol <-> H+ + NADPH + 3beta-hydroxy-5-cholestenal in the mitochondrion. RE1827, encoded by CYP27A1. PMID 9660774.
- H2O + NADP+ + 3beta-hydroxy-5-cholestenal <-> 2 H+ + NADPH + 3beta-hydroxy-5-cholestene-27-oate in the mitochondrion. RE1830, encoded by CYP27A1. PMID 9660774.
- H+ + NADPH + O2 + 3beta-hydroxy-5-cholestene-27-oate -> H2O + NADP+ + 3beta,7alpha-dihydroxy-5-cholestenoate in the mitochondrion. RE1828, encoded by CYP27A1. PMID 9660774.
- NADP+ + 3beta,7alpha-dihydroxy-5-cholestenoate <-> H+ + NADPH + 7alpha-hydroxy-3-oxo-4-cholestenoic acid anion in the mitochondrion. RE1829, encoded by CYP27A1. PMID 9660774.
- NAD+ + 26-hydroxycholesterol <-> H+ + NADH + 7alpha-hydroxycholest-4-en-3-one in the mitochondrion. RE2814, no gene assigned.
- NAD+ + 20-hydroxycholesterol <-> H+ + NADH + 7alpha-hydroxycholest-4-en-3-one in the mitochondrion. RE1796 (EC 5.3.3.1), encoded by (HSD3B1) or (HSD3B2). PMID 10599696, 11067870, 11454857, 1401999.
- 2 NADP+ + 5beta-cholestane-3alpha,7alpha-diol <-> 2 H+ + 2 NADPH + 7alpha-hydroxycholest-4-en-3-one in the mitochondrion. RE1810 (EC 1.1.1.50), no gene assigned. PMID 11454857.
- O2 + H+ + NADPH + cholesterol -> H2O + NADP+ + (24S)-24-hydroxycholesterol in the endoplasmic reticulum. cytochrome P450, family 46, subfamily A, polypeptide 1 (EC 1.14.13.98), encoded by CYP46A1.
- O2 + H+ + NADPH + (24S)-24-hydroxycholesterol -> H2O + NADP+ + (24S)-7alpha,24-dihydroxycholesterol in the endoplasmic reticulum. oxysterol 7-alpha-hydroxylase (EC 1.14.13.99), encoded by CYP39A1. NJ - by analogy/similarity to xol hydrolase reactions (NADPH w/ O2 - NADH also noted to be cofactor if needed)
- O2 + H+ + NADPH + cholesterol -> H2O + NADP+ + 20-hydroxycholesterol in the endoplasmic reticulum. cytochrome P450, family 7, subfamily A, polypeptide 1 (EC 1.14.13.17), encoded by CYP7A1.
- NADP+ + 20-hydroxycholesterol -> H+ + NADPH + 7alpha-hydroxycholest-4-en-3-one in the endoplasmic reticulum. hydroxy-delta-5-steroid dehydrogenase, 3 beta- and steroid delta-isomerase 7 (EC 1.1.1.181), encoded by HSD3B7.
- O2 + H+ + NADPH + 26-hydroxycholesterol -> H2O + NADP+ + 7alpha,26-dihydroxycholesterol in the endoplasmic reticulum. oxysterol 7alpha-hydroxylase (EC 1.14.13.17), encoded by CYP7B1. NJ - substrates by similarity/analogy to hydroxylase reactions (literature notes NADH can often be used in place of NADPH)
- CoA + ATP + 3alpha,7alpha-Dihydroxy-5beta-cholestanate -> 3alpha,7alpha-Dihydroxy-5beta-cholestanoyl-CoA + AMP + Diphosphate in the peroxisome. Very-long-chain-fatty-acid-CoA ligase (EC 6.2.1.7), encoded by (SLC27A2) or (SLC27A5). PMID 10479480. from uniprot  and lit - see human recon lit refs divalent cation requirement - unclear which one, reaction inhibited in the presence of EDTA (may just be MgATP or MgATP) - see Kelley and Vessey Biochimica et Biophysica Acta (1994) 1209: 51-55 temporarily will have H+ balance reaction NJ
- 0.5 O2 + 3alpha,7alpha-Dihydroxy-5beta-cholestanoyl-CoA -> 3alpha,7alpha-Dihydroxy-5beta-cholest-24-enoyl-CoA + H2O in the peroxisome. alpha-methylacyl-CoA racemase (reductase) (EC 5.1.99.4), encoded by (AMACR) or (AMACR). should be analogous to AMACRp as per KEGG - in this case: reductase not a racemase NJ
- 0.5 O2 + 3alpha,7alpha-Dihydroxy-5beta-cholest-24-enoyl-CoA + FADH2 -> FAD + 3alpha,7alpha,24-Trihydroxy-5beta-cholestanoyl-CoA in the peroxisome. acyl-Coenzyme A oxidase 2, branched chain (EC 1.3.3.6), encoded by ACOX2. PMID 11181649. noted in uniprot to have FAD as cofactor - further reaction specific lit evidence not found to support or contradict, see Baumgart et al PNAS (1996) 93: 13748-13753 analog as per KEGG added NJ
- 2 H+ + O2 + 3alpha,7alpha,24-Trihydroxy-5beta-cholestanoyl-CoA + 2 NADPH -> 3alpha,7alpha-Dihydroxy-5beta-cholest-24-enoyl-CoA + 3 H2O + 2 NADP+ in the peroxisome. hydroxysteroid (17-beta) dehydrogenase 4, encoded by HSD17B4. see Russell bile acid synthesis review paper in human recon citation db adamanski et al Steroids (1997) 62:159 notes cofactor NADP/NADPH use
- 8 CoA + 7 3alpha,7alpha-Dihydroxy-5beta-cholest-24-enoyl-CoA + 2 H2O + 3 CO2 -> 7 Chenodeoxyglycocholoyl-CoA + 8 Propanoyl-CoA in the peroxisome. peroxisomal thiolase 2, encoded by SCP2. PMID 1703300. SCP has two transcripts, second isoform specific to peroxisomes, first is specific for cyt and mit need to double check stoichiometry - reaction cofactors (additional coa + release of prop coa) from BM (Roche) Biochemical Pathways version 2 analog added as per KEGG NJ
- Glycine + Chenodeoxyglycocholoyl-CoA -> CoA + glycochenodeoxycholate in the peroxisome. bile acid Coenzyme A: amino acid N-acyltransferase (EC 2.3.1.65), encoded by BAAT. third version analog added as per KEGG NJ
- 4 H+ + chenodeoxycholoyl coenzyme a + Propanoyl-CoA -> CoA + H2O + 3alpha,7alpha-Dihydroxy-5beta-cholestanoyl-CoA in the peroxisome. Propanoyl-CoA:acetyl-CoA C-acyltransferase Bile acid biosynthesis EC:2.3.1.16, encoded by HADHB and (ACAA2 or ACAA1). PMID 1121274, 12543708, 3746130, 6378901.
- CoA + O2 + 3alpha,7alpha-Dihydroxy-5beta-cholestanoyl-CoA -> H2O + chenodeoxycholoyl coenzyme a + Propanoyl-CoA in the peroxisome. RE1836 (EC 2.3.1.154), encoded by SCP2. PMID 10706581.
- Glycine + chenodeoxycholoyl coenzyme a -> CoA + glycochenodeoxycholate in the peroxisome. bile acid Coenzyme A: amino acid N-acyltransferase (EC 2.3.1.65), encoded by BAAT. fourth version analog added in similarity to BAAT1x, BAAT2x NJ
- H2O + chenodeoxycholoyl coenzyme a <-> H+ + CoA + chenodeoxycholate in the peroxisome. RE1835 (EC 3.1.2.2), encoded by (ACOT8) or (ACOT4) or (BAAT). PMID 10817395, 10944470, 11454857, 11673457. IT - fixed proton
- Taurine + chenodeoxycholoyl coenzyme a <-> CoA + taurochenodeoxycholate in the peroxisome. RE1845 (EC 2.3.1.65), encoded by BAAT. PMID 11980911. IT - removed 1 h[c] from compEHMN reaction as they were not necessary
- H2O + Propanoyl-CoA <-> H+ + CoA + propionate in the peroxisome. RE2649 (EC 3.1.2.2), encoded by (ACOT8) or (ACOT4) or (BAAT). PMID 11013297. IT - fixed proton
- ATP + CoA + 3alpha,7alpha-Dihydroxy-5beta-cholestanate -> 3alpha,7alpha-Dihydroxy-5beta-cholestanoyl-CoA + AMP + Diphosphate in the endoplasmic reticulum. Very-long-chain-fatty-acid-CoA ligase (EC 6.2.1.7), encoded by (SLC27A2) or (SLC27A5). from uniprot  and lit - see human recon lit refs divalent cation requirement - unclear which one, reaction inhibited in the presence of EDTA (may just be MgATP or MgATP) - see Kelley and Vessey Biochimica et Biophysica Acta (1994) 1209: 51-55 temporarily will have H+ balance reaction NJ
- 3alpha,7alpha-Dihydroxy-5beta-cholestanoyl-CoA + 0.5 O2 -> 3alpha,7alpha-Dihydroxy-5beta-cholest-24-enoyl-CoA + H2O in the endoplasmic reticulum. alpha-methylacyl-CoA racemase (reductase) (EC 5.1.99.4), encoded by (AMACR) or (AMACR). should be analogous to AMACRr as per KEGG - in this case: reductase not a racemase NJ
- CoA + ATP + 3alpha,7alpha,12alpha-Trihydroxy-5beta-cholestanoate -> (25R)-3alpha,7alpha,12alpha-trihydroxy-5beta-cholestan-26-oyl-CoA(4-) + AMP + Diphosphate in the peroxisome. Very-long-chain-fatty-acid-CoA ligase (EC 6.2.1.7), encoded by SLC27A2. from uniprot  and lit - see human recon lit refs divalent cation requirement - unclear which one, reaction inhibited in the presence of EDTA (may just be MgATP or MgATP) - see Kelley and Vessey Biochimica et Biophysica Acta (1994) 1209: 51-55 temporarily will have H+ balance reaction NJ
- (25R)-3alpha,7alpha,12alpha-trihydroxy-5beta-cholestan-26-oyl-CoA(4-) -> 3alpha,7alpha,12alpha-Trihydroxy-5beta-cholestanoyl-CoA(S) in the peroxisome. alpha-methylacyl-CoA racemase (EC 5.1.99.4), encoded by (AMACR) or (AMACR). see Russell bile acid biosynthesis review uniprot NJ
- O2 + FADH2 + 3alpha,7alpha,12alpha-Trihydroxy-5beta-cholestanoyl-CoA(S) -> FAD + 2 H2O + 3alpha,7alpha,12alpha-Trihydroxy-5beta-cholest-24-enoyl-CoA in the peroxisome. acyl-Coenzyme A oxidase 2, branched chain (EC 1.3.3.6), encoded by ACOX2. noted in uniprot to have FAD as cofactor - further reaction specific lit evidence not found to support or contradict, see Baumgart et al PNAS (1996) 93: 13748-13753 NJ
- H+ + O2 + 3alpha,7alpha,12alpha-Trihydroxy-5beta-cholest-24-enoyl-CoA + NADPH -> H2O + NADP+ + 3alpha,7alpha,12alpha-trihydroxy-24-oxo-5beta-cholestan-26-oyl-CoA(4-) in the peroxisome. hydroxysteroid (17-beta) dehydrogenase 4, encoded by HSD17B4. see Russell bile acid synthesis review paper in human recon citation db adamanski et al Steroids (1997) 62:159 notes cofactor NADP/NADPH use
- CoA + 3alpha,7alpha,12alpha-trihydroxy-24-oxo-5beta-cholestan-26-oyl-CoA(4-) -> choloyl-CoA(4-) + Propanoyl-CoA in the peroxisome. peroxisomal thiolase 2 (EC 2.3.1.176), encoded by SCP2. SCP has two transcripts, second isoform specific to peroxisomes, first is specific for cyt and mit need to double check stoichiometry - reaction cofactors (additional coa + release of prop coa) from BM (Roche) Biochemical Pathways NJ
- Glycine + choloyl-CoA(4-) -> CoA + glycocholate in the peroxisome. bile acid Coenzyme A: amino acid N-acyltransferase (EC 2.3.1.65), encoded by BAAT. glycine or taurine as substrates, produces glycocholic or taurocholic acids respectively NJ
- choloyl-CoA(4-) + Taurine -> CoA + taurocholate in the peroxisome. bile acid Coenzyme A: amino acid N-acyltransferase (EC 2.3.1.65), encoded by BAAT. glycine or taurine as substrates, produces glycocholic or taurocholic acids respectively NJ
- H2O + choloyl-CoA(4-) <-> H+ + CoA + Cholate in the peroxisome. RE1834 (EC 3.1.2.2), encoded by (ACOT8) or (ACOT4) or (BAAT). PMID 10817395, 10944470, 11454857, 11673457. IT - fixed proton
- H2O + 3alpha,7alpha,12alpha-Trihydroxy-5beta-cholest-24-enoyl-CoA -> 3alpha,7alpha,12alpha,24-Tetrahydroxy-5beta-cholestanoyl-CoA in the peroxisome. (24R,25R)-3alpha,7alpha,12alpha,24-tetrahydroxy-5beta-cholestanoyl- CoA hydro-lyase Bile acid biosynthesis EC:4.2.1.107, encoded by HSD17B4. PMID 11330072.
- NAD+ + 3alpha,7alpha,12alpha,24-Tetrahydroxy-5beta-cholestanoyl-CoA -> H+ + NADH + 3alpha,7alpha,12alpha-trihydroxy-24-oxo-5beta-cholestan-26-oyl-CoA(4-) in the peroxisome. hydroxysteroid (17-beta) dehydrogenase 4  Bile acid biosynthesis EC:1.1.1.35, encoded by HSD17B4. PMID 11330072.
- O2 + (25R)-3alpha,7alpha,12alpha-trihydroxy-5beta-cholestan-26-oyl-CoA(4-) -> Hydrogen peroxide + 3alpha,7alpha,12alpha-Trihydroxy-5beta-cholest-24-enoyl-CoA in the peroxisome. acyl-Coenzyme A dehydrogenase family, member 9  Bile acid biosynthesis EC:1.3.3.6, encoded by ACAD9. PMID 11356170, 8943006.
- ATP + CoA + 3alpha,7alpha,12alpha-Trihydroxy-5beta-cholestanoate -> (25R)-3alpha,7alpha,12alpha-trihydroxy-5beta-cholestan-26-oyl-CoA(4-) + AMP + Diphosphate in the endoplasmic reticulum. Very-long-chain-fatty-acid-CoA ligase (EC 6.2.1.7), encoded by SLC27A2. from uniprot  and lit - see human recon lit refs divalent cation requirement - unclear which one, reaction inhibited in the presence of EDTA (may just be MgATP or MgATP) - see Kelley and Vessey Biochimica et Biophysica Acta (1994) 1209: 51-55 temporarily will have H+ balance reaction NJ
- (25R)-3alpha,7alpha,12alpha-trihydroxy-5beta-cholestan-26-oyl-CoA(4-) -> 3alpha,7alpha,12alpha-Trihydroxy-5beta-cholestanoyl-CoA(S) in the endoplasmic reticulum. alpha-methylacyl-CoA racemase (EC 5.1.99.4), encoded by (AMACR) or (AMACR). see Russell bile acid biosynthesis review uniprot NJ
- Ammonium + ATP + Xanthosine 5'-phosphate -> 2 H+ + AMP + Diphosphate + GMP in the cytosol. Xanthosine-5-phosphate:ammonia ligase (AMP-forming) Purine metabolism EC:6.3.4.1, encoded by GMPS. PMID 6260205, 6698284, 7559506, 7706277, 8089153.
- ATP + CoA + Cholate -> AMP + Diphosphate + choloyl-CoA(4-) in the endoplasmic reticulum. Cholate:CoA ligase (AMP-forming) Bile acid biosynthesis EC:6.2.1.7, encoded by SLC27A5. PMID 10749848, 10884298, 438652.
- NAD+ + 3alpha,7alpha-Dihydroxy-5beta-cholest-24-enoyl-CoA -> NADH + 3alpha,7alpha,12alpha-trihydroxy-5beta-cholestan-26-al in the cytosol. 5beta-Cholestane-3alpha,7alpha,12alpha,26-tetraol:NAD+ 26-oxidoreductase Bile acid biosynthesis EC:1.1.1.161, no gene assigned. PMID 1591235, 6338006. Closed in the default model.
- H2O + NAD+ + 3alpha,7alpha,12alpha-trihydroxy-5beta-cholestan-26-al -> 2 H+ + NADH + 3alpha,7alpha,12alpha-Trihydroxy-5beta-cholestanoate in the cytosol. 3alpha,7alpha,12alpha-Trihydroxy-5beta-cholestan-26-al:NAD+ 26-oxidoreductase Bile acid biosynthesis EC:1.2.1.40, no gene assigned. PMID 1591235, 5723340, 5914340.
- Glycine + choloyl-CoA(4-) <-> CoA + glycocholate in the cytosol. Choloyl-CoA:glycine N-choloyltransferase Bile acid biosynthesis / Taurine and hypotaurine metabolism EC:2.3.1.65, encoded by BAAT. PMID 10884298, 12239217, 12543708, 15026425, 3741411, 6884990.
- Taurine + choloyl-CoA(4-) <-> CoA + taurocholate in the cytosol. Choloyl-CoA:glycine N-choloyltransferase Bile acid biosynthesis / Taurine and hypotaurine metabolism EC:2.3.1.65, encoded by BAAT. PMID 10884298, 12239217, 12543708, 15026425, 3741411, 6884990.
- ATP + CoA + chenodeoxycholate <-> AMP + Diphosphate + chenodeoxycholoyl coenzyme a in the endoplasmic reticulum. Chenodeoxycholate:CoA ligase (AMP-forming) Bile acid biosynthesis EC:6.2.1.7, encoded by SLC27A5. PMID 10749848, 10884298, 15026425, 438652, 6173037.
- NAD+ + 5beta-cholestane-3alpha,7alpha,26-triol <-> H+ + NADH + 3alpha,7alpha-dihydroxy-5beta-cholestan-26-al in the cytosol. alcohol dehydrogenase Bile acid biosynthesis EC:1.1.1.1, encoded by (ADH1A and ADH1B and ADH1C) or ADH6 or ADH7 or ADH5 or ADH4. PMID 5487878, 6338006, 6379302.
- H2O + NAD+ + 3alpha,7alpha-dihydroxy-5beta-cholestan-26-al <-> 2 H+ + NADH + 3alpha,7alpha-Dihydroxy-5beta-cholestanate in the cytosol. 3alpha,7alpha-Dihydroxy-5beta-cholestan-26-al:NAD+ oxidoreductase Bile acid biosynthesis EC:1.2.1.3, encoded by ALDH3A2 or ALDH2 or ALDH1B1 or ALDH9A1 or ALDH7A1. PMID 11182138, 8155713, 9538213.
- H2O + NADP+ + 3alpha,7alpha-dihydroxy-5beta-cholestan-26-al <-> 2 H+ + NADPH + 3alpha,7alpha-Dihydroxy-5beta-cholestanate in the cytosol. RE1807, no gene assigned. PMID 9660774.
- NAD+ + 5beta-cholestane-3alpha,7alpha,27-triol <-> H+ + NADH + 3alpha,7alpha-dihydroxy-5beta-cholestan-26-al in the cytosol. RE1804, no gene assigned. PMID 9660774.
- NAD+ + 20-hydroxycholesterol <-> H+ + NADH + 7alpha-hydroxycholest-4-en-3-one in the cytosol. RE1796 (EC 5.3.3.1), no gene assigned. PMID 10599696, 11067870, 11454857, 1401999.
- H+ + NADPH + 7alpha-hydroxycholest-4-en-3-one -> NADP+ + 7alpha-hydroxy-5beta-cholestan-3-one in the cytosol. aldo-keto reductase family 1, member D1 (delta 4-3-ketosteroid-5-beta-reductase) (EC 1.3.99.6), encoded by AKR1D1. refs: uniprot, KEGG DW Russell bile acid synthesis review paper (see human recon journal citations) NJ
- H+ + NADH + 7alpha-hydroxy-5beta-cholestan-3-one -> NAD+ + 5beta-cholestane-3alpha,7alpha-diol in the cytosol. aldo-keto reductase family 1, member C4 (chlordecone reductase; 3-alpha hydroxysteroid dehydrogenase, type I; dihydrodiol dehydrogenase 4) (EC 1.1.1.50), encoded by AKR1C4.
- NADP+ + 5beta-cholestane-3alpha,7alpha-diol <-> H+ + NADPH + 7alpha-hydroxy-5beta-cholestan-3-one in the cytosol. 3alpha,7alpha-Dihydroxy-5beta-cholestane:NADP+ oxidoreductase (B-specific); 3alpha,7alpha-Dihydroxy-5beta-cholestane:NADP+ oxidoreductase Bile acid biosynthesis EC:1.1.1.50, encoded by AKR1C4. PMID 1554355, 1591235, 3459552.
- O2 + H+ + NADPH + 5beta-cholestane-3alpha,7alpha-diol -> H2O + NADP+ + 5beta-cholestane-3alpha,7alpha,27-triol in the cytosol. RE1826, no gene assigned. PMID 11454857.
- O2 + H+ + NADPH + 26-hydroxycholesterol -> H2O + NADP+ + 7alpha,26-dihydroxycholesterol in the cytosol. RE1803 (EC 1.14.13.17), no gene assigned. PMID 11067870, 11181760, 11454857.
- 2 O2 + H+ + 2 NADPH + 7alpha,26-dihydroxycholesterol -> 3 H2O + 2 NADP+ + 3beta,7alpha-dihydroxy-5-cholestenoate in the cytosol. RE2632, no gene assigned. PMID 9660774.
- NADP+ + 3beta,7alpha-dihydroxy-5-cholestenoate <-> H+ + NADPH + 7alpha-hydroxy-3-oxo-4-cholestenoic acid anion in the cytosol. RE1829, no gene assigned. PMID 9660774.
- O2 + H+ + NADPH + 5beta-cholestane-3alpha,7alpha,12alpha-triol -> H2O + NADP+ + 5beta-cholestane-3alpha,7alpha,12alpha,25-tetrol in the endoplasmic reticulum. RE1806 (EC 1.14.13.67), encoded by CYP3A4. PMID 10706592, 11454857, 9931427.
- O2 + H+ + NADPH + 5beta-cholestane-3alpha,7alpha,12alpha,25-tetrol -> H2O + NADP+ + 5beta-cholestane-3alpha,7alpha,12alpha,24S,25-pentol in the endoplasmic reticulum. RE1808, no gene assigned. PMID 11454857.
- NADP+ + 5beta-cholestane-3alpha,7alpha,12alpha,24S,25-pentol <-> H+ + NADPH + 3alpha,7alpha,12alpha,25-tetrahydroxy-5beta-cholestane-24-one in the endoplasmic reticulum. RE2633, encoded by CYP3A4. PMID 10706592, 9931427.
- O2 + H+ + NADPH + 5beta-cholestane-3alpha,7alpha,12alpha,25-tetrol -> H2O + NADP+ + 5beta-cholestane-3alpha,7alpha,12alpha,23,25-pentol in the endoplasmic reticulum. RE1809 (EC 1.14.13.67), encoded by CYP3A4. PMID 10706592, 11454857, 9931427.
- O2 + H+ + NADPH + 5beta-cholestane-3alpha,7alpha,12alpha,25-tetrol -> H2O + NADP+ + 5beta-cholestane-3alpha,7alpha,12alpha,24R,25-pentol in the endoplasmic reticulum. RE1811 (EC 1.14.13.67), encoded by CYP3A4. PMID 10706592, 11454857, 9931427.
- O2 + H+ + NADPH + 5beta-cholestane-3alpha,7alpha,12alpha,25-tetrol -> H2O + NADP+ + 5beta-cholestane-3alpha,7alpha,12alpha,25,27-pentol in the endoplasmic reticulum. RE1812 (EC 1.14.13.67), encoded by CYP3A4. PMID 10706592, 11454857, 9931427.
- H+ + NADPH + O2 + 5beta-cholestane-3alpha,7alpha-diol -> H2O + NADP+ + 5beta-cholestane-3alpha,7alpha,27-triol in the mitochondrion. RE1826, encoded by CYP27A1. PMID 11454857.
- NADP+ + 26-hydroxycholesterol <-> H+ + NADPH + 3beta-hydroxy-5-cholestenal in the cytosol. RE1827, no gene assigned. PMID 9660774.
- H2O + NADP+ + 3beta-hydroxy-5-cholestenal <-> 2 H+ + NADPH + 3beta-hydroxy-5-cholestene-27-oate in the cytosol. RE1830, no gene assigned. PMID 9660774.
- O2 + H+ + NADPH + 3beta-hydroxy-5-cholestene-27-oate -> H2O + NADP+ + 3beta,7alpha-dihydroxy-5-cholestenoate in the cytosol. RE1828, no gene assigned. PMID 9660774.
- H2O + choloyl-CoA(4-) -> H+ + CoA + Cholate in the cytosol. RE1834 (EC 3.1.2.2), encoded by (ACOT6) or (ACOT1) or (BAAT) or (ACOT8). PMID 10817395, 10944470, 11454857, 11673457. IT - fixed proton
- H2O + NADP+ + Cholate -> O2 + H+ + NADPH + deoxycholate in the cytosol. RE2112, no gene assigned. PMID 11344576, 12393855.
- ATP + CoA + deoxycholate <-> AMP + Diphosphate + deoxycholoyl-CoA in the cytosol. RE2635 (EC 6.2.1.7), no gene assigned. PMID 6639941.
- Taurine + deoxycholoyl-CoA <-> H+ + CoA + taurodeoxycholate in the cytosol. RE1846 (EC 2.3.1.65), encoded by BAAT. PMID 10884298, 11980911.
- H2O + choloyl-CoA(4-) <-> H+ + CoA + Cholate in the mitochondrion. RE1834 (EC 3.1.2.2), encoded by (ACOT2) or (ACOT7). PMID 10817395, 10944470, 11454857, 11673457. IT - fixed proton
- O2 + CoA + 3alpha,7alpha-Dihydroxy-5beta-cholestanoyl-CoA <-> H2O + Propanoyl-CoA + chenodeoxycholoyl coenzyme a in the cytosol. RE1836 (EC 2.3.1.154), no gene assigned. PMID 10706581.
- ATP + CoA + chenodeoxycholate <-> AMP + Diphosphate + chenodeoxycholoyl coenzyme a in the cytosol. Chenodeoxycholate:CoA ligase (AMP-forming) Bile acid biosynthesis EC:6.2.1.7, encoded by SLC27A5. PMID 10749848, 10884298, 15026425, 438652, 6173037.
- Glycine + chenodeoxycholoyl coenzyme a <-> CoA + glycochenodeoxycholate in the cytosol. glycine N-choloyltransferase EC:2.3.1.65, encoded by BAAT. PMID 12810727, 6884990.
- H2O + chenodeoxycholoyl coenzyme a -> H+ + CoA + chenodeoxycholate in the cytosol. RE1835 (EC 3.1.2.2), encoded by (ACOT6) or (ACOT1) or (BAAT). PMID 10817395, 10944470, 11454857, 11673457. IT - fixed proton
- Taurine + chenodeoxycholoyl coenzyme a <-> CoA + taurochenodeoxycholate in the cytosol. RE1845 (EC 2.3.1.65), encoded by BAAT. PMID 11980911. IT - removed 4 h[c] from compEHMN reaction as they were not necessary
- H2O + Propanoyl-CoA <-> H+ + CoA + propionate in the cytosol. RE2649 (EC 3.1.2.2), encoded by (ACOT6) or (ACOT1) or (BAAT). PMID 11013297.
- O2 + CoA + 3alpha,7alpha-Dihydroxy-5beta-cholestanoyl-CoA <-> H2O + Propanoyl-CoA + chenodeoxycholoyl coenzyme a in the mitochondrion. RE1836 (EC 2.3.1.154), encoded by SCP2. PMID 10706581.
- H2O + chenodeoxycholoyl coenzyme a <-> H+ + CoA + chenodeoxycholate in the mitochondrion. RE1835 (EC 3.1.2.2), encoded by (ACOT2) or (ACOT7). PMID 10817395, 10944470, 11454857, 11673457. IT - fixed proton
- H2O + Propanoyl-CoA -> H+ + CoA + propionate in the mitochondrion. RE2649 (EC 3.1.2.2), encoded by (ACOT2) or (ACOT7). PMID 11013297. IT - fixed proton
- Taurine + deoxycholoyl-CoA <-> H+ + CoA + taurodeoxycholate in the peroxisome. RE1846 (EC 2.3.1.65), encoded by BAAT. PMID 10884298, 11980911. IT - removed 4 h[c] from compEHMN reaction even though not charged formula for EHMN metabolites available but same enzyme and same overall mechanism as in RE1845C
- H2O + NADP+ + Cholate -> O2 + H+ + NADPH + deoxycholate in the endoplasmic reticulum. RE2112, encoded by CYP7A1. PMID 11344576, 12393855.
- ATP + CoA + deoxycholate <-> AMP + Diphosphate + deoxycholoyl-CoA in the endoplasmic reticulum. RE2635 (EC 6.2.1.7), encoded by SLC27A5. PMID 6639941. IT - fixed proton
- H+ + 2 NADPH + 2 O2 + 7alpha,27-dihydroxycholesterol -> 3 H2O + 2 NADP+ + 3beta,7alpha-dihydroxy-5-cholestenoate in the mitochondrion. RE2632, encoded by CYP27A1. PMID 9660774.
- NADP+ + 5beta-cholestane-3alpha,7alpha,12alpha,24S,25-pentol <-> H+ + NADPH + 3alpha,7alpha,12alpha,25-tetrahydroxy-5beta-cholestane-24-one in the cytosol. RE2633, no gene assigned. PMID 10706592, 9931427.
- O2 + H+ + NADPH + lithocholate -> H2O + NADP+ + deoxycholate in the cytosol. RE2636, no gene assigned. PMID 11980911.
- O2 + H+ + NADPH + lithocholate -> H2O + NADP+ + deoxycholate in the endoplasmic reticulum. RE2636, encoded by CYP8B1. PMID 11980911.
- ATP + Taurine + lithocholate -> 2 H+ + CoA + AMP + Diphosphate + taurolithocholate in the cytosol. RE2637 (EC 2.3.1.65), encoded by BAAT. PMID 11980911. Closed in the default model.
- ATP + Taurine + lithocholate <-> H+ + AMP + Diphosphate + Taurolithocholate in the peroxisome. RE2637 (EC 2.3.1.65), encoded by BAAT. PMID 11980911.
- ATP + Glycine + lithocholate -> 2 H+ + CoA + AMP + Diphosphate + glycolithocholate in the cytosol. RE2638 (EC 2.3.1.65), encoded by BAAT. PMID 11980911. Closed in the default model.
- Glycine + ATP + lithocholate <-> H+ + AMP + Diphosphate + glycolithocholate in the peroxisome. RE2638 (EC 2.3.1.65), encoded by BAAT. PMID 11980911.
- 2 H+ + NADH + 3alpha,7alpha,12alpha-Trihydroxy-5beta-cholestanoate <-> H2O + NAD+ + 3alpha,7alpha,12alpha-trihydroxy-5beta-cholestan-27-al in the endoplasmic reticulum. RE3346 (EC 1.2.1.3), encoded by (ALDH3A2) or (ALDH3A1). PMID 1591235.

Genes: ACOX2, AKR1C4, AKR1D1, AMACR, BAAT, CH25H, HSD17B4, HSD3B7, CYP27A1, CYP39A1, CYP46A1, CYP7A1, CYP7B1, CYP8B1, SCP2, SLC27A2, SLC27A5, GMPS, ALDH3A2, ALDH2, ALDH1B1, ALDH9A1, ALDH7A1, HADHB, ACAA2, ACAA1, ACAD9, ADH1A, ADH1B, ADH1C, ADH6, ADH7, ADH5, ADH4, HSD3B1, HSD3B2, CYP3A4, ACOT6, ACOT1, ACOT8, ACOT2, ACOT7, ACOT4, ALDH3A1